MNXR194493: reaction in the MetaNetX namespace

Reaction: a (9Z,12Z)-octadecadienoyl-containing triacyl-sn-glycerol + N-(30-hydroxytriacontanoyl)-sphing-4-enine = N-[30-(9Z,12Z-octadecadienoyloxy)-triacontanoyl]-sphing-4-enine + a diacylglycerol
Not balanced or not checked.

The same reaction in each source database:
- Rhea 65696: N-(30-hydroxytriacontanoyl)-sphing-4-enine + a (9Z,12Z)-octadecadienoyl-containing triacyl-sn-glycerol = N-[30-(9Z,12Z-octadecadienoyloxy)-triacontanoyl]-sphing-4-enine + a diacylglycerol
